SynGO synapse annotation of Slitrk1
GO-CAM causal activity model. Organism: Rattus norvegicus.
Rationale: Fig.2: "Overexpression of Slitrk1 and Slitrk2 in cultured neurons increases the amount of presynaptic excitatory and inhibitory contacts" Fig.3: "Knockdown of Slitrk1 by shRNA in cultured neurons reduces synapse density". Experimental description: - "E18-19 rat embryos were obtained from Sprague Dawley females (Charles River). Cultures of hippocampal neurons were prepared from the embryos according to previously described protocols" - "Full-length human Slitrk1 (aa 1-696) and human Slitrk2 (aa 1-845) ...."

Annotated activities:
1. activity of Slitrk1 [RNAi, cell-based assay, confocal microscopy, over expression analysis: PMID 27273464]
   part of: regulation of synapse organization (occurs in glutamatergic synapse (part of hippocampal formation)) [PMID 27273464]

2. activity of Slitrk1 [RNAi, cell-based assay, confocal microscopy, over expression analysis: PMID 27273464]
   part of: regulation of synapse organization (occurs in GABA-ergic synapse (part of hippocampal formation)) [PMID 27273464]

Gene products: Slitrk1